Pathway: dimethylallyl diphosphate biosynthesis
Organism: Ehrlichia ruminantium (strain Welgevonden)

Class: Isoprenoid biosynthesis

Sub-pathway: dimethylallyl diphosphate from (2E)-4-hydroxy-3-methylbutenyl diphosphate
Step 1 of 1: 4-hydroxy-3-methylbut-2-enyl diphosphate reductase, gene ispH (Erum5180), UniProt Q5HB13, EC 1.17.7.4
  isopentenyl diphosphate + 2 oxidized [2Fe-2S]-[ferredoxin] + H2O = (2E)-4-hydroxy-3-methylbut-2-enyl diphosphate + 2 reduced [2Fe-2S]-[ferredoxin] + 2 H(+) [RHEA:24488]
  dimethylallyl diphosphate + 2 oxidized [2Fe-2S]-[ferredoxin] + H2O = (2E)-4-hydroxy-3-methylbut-2-enyl diphosphate + 2 reduced [2Fe-2S]-[ferredoxin] + 2 H(+) [RHEA:24825]
  Cofactors: [4Fe-4S] cluster
  Function: Catalyzes the conversion of 1-hydroxy-2-methyl-2-(E)-butenyl 4-diphosphate (HMBPP) into a mixture of isopentenyl diphosphate (IPP) and dimethylallyl diphosphate (DMAPP). Acts in the terminal step of the DOXP/MEP pathway for isoprenoid precursor biosynthesis.
  Evidence for the pathway: by sequence model
